Automatic matches of the figure's words to Homo sapiens gene names (unchecked): MFN2, BAX, AK2, TRAP1

Caption: (A) Severe ER stress induces pro-apoptotic signaling from the ER (IRE1 and PERK) that leads to mitochondrial Ca2+ overload. ER-directed mitochondrial fragmentation (via tBid and p20) preludes mitochondrial permeabilization and release of apoptotic factors (e.g. cytochrome C). (B) Non-lethal ER stress induces a microtubule-dependent spatial reorganization of ER and mitochondria that leads to enhanced organelle coupling and calcium transfer. Increased Ca2+ uptake produces a boost in mitochondrial bioenergetics and ATP production as an adaptative response. (C) The engagement of the UPR upon mitochondrial damage activates the mitophagy pathway, coordinating the elimination of dysfunctional organelles. (D) Disturbances in general homeostasis require a synchronic response from ER and mitochondria. While ER signaling protects mitochondrial integrity, mitochondria have important components for proper UPR signaling.
Paper: Cell Death and Survival Through the Endoplasmic Reticulum-Mitochondrial Axis. R. Bravo-Sagua, et al. Curr Mol Med. ;13(2):317-329. PMC4104517, F2
Pathway figure: Cell Death and Survival Through the Endoplasmic Reticulum-Mitochondrial Axis
